Curated chemical-gene interactions, Comparative Toxicogenomics Database
Organism: Sparus aurata

The compound binds to protein:
- ESR1, ESR2A (PMID 19303142)

Compound: Tamoxifen (MeSH D013629)
